# 4-methylaminobutanoate oxidase (methylamine-forming)
KEGG ortholog K20155
Symbol: mao
EC: 1.5.3.21

## Reactions catalysed
- 4-Methylaminobutyrate + Oxygen + H2O <=> Succinate semialdehyde + Methylamine + Hydrogen peroxide (R10101)

## Pathways
- Nicotinate and nicotinamide metabolism (map00760)
- Metabolic pathways (map01100)
- Microbial metabolism in diverse environments (map01120)

## Modules
- Nicotine degradation, pyridine pathway, nicotine => 2,6-dihydroxypyridine/succinate semialdehyde (M00810)

## Functional classification
- Enzymes > 1. Oxidoreductases > 1.5  Acting on the CH-NH group of donors > 1.5.3  With oxygen as acceptor > 1.5.3.21  4-methylaminobutanoate oxidase (methylamine-forming)

## Cross-references
- COG: COG1231

## References
- Igloi GL and Brandsch R. Sequence of the 165-kilobase catabolic plasmid pAO1 from Arthrobacter nicotinovorans and identification of a pAO1-dependent nicotine uptake system. J Bacteriol 185:1976-86 (2003) doi:10.1128/JB.185.6.1976-1986.2003
- Chiribau CB et al. Final steps in the catabolism of nicotine. FEBS J 273:1528-36 (2006) doi:10.1111/j.1742-4658.2006.05173.x
